A drug

Properties:
- Formula: C28H31F2N7O4S
- Exact mass: 599.2126
- Mol weight: 599.65

Efficacy:
- Antiasthmatic, Anti-inflammatory, Janus kinase (JAK) inhibitor

Pathways of the targets:
- Th1 and Th2 cell differentiation (hsa04658)

Interactions:
- DDI search

Class:
- Anti-inflammatory
- DG01985 Disease modifying anti-rheumatic drug (DMARD)
- DG02020 JAK inhibitor

Name of this drug: Londamocitinib (USAN/INN)
KEGG drug D13040

Comment:
- Treatment of asthma and respiratory diseases
